Reactions of a pathway with the enzymes measured for them
1. H+ + NADPH + O2 + Abietadienol <-> 2 H2O + NADP+ + Abietadienal
   abietadienol hydroxylase (EC 1.14.14.145): Pinus taeda CYP720B1 (Q50EK6)
2. Geranylgeranyl diphosphate <-> ent-Copalyl diphosphate
3. Geranylgeranyl diphosphate <-> syn-Copalyl diphosphate
4. Geranylgeranyl diphosphate <-> Diphosphate + Casbene
5. Geranylgeranyl diphosphate <-> Copalyl diphosphate
6. Geranylgeranyl diphosphate <-> Diphosphate + Taxa-4(5),11(12)-diene
   taxadiene synthase (EC 4.2.3.17): Taxus brevifolia TDC1 (Q41594)
7. Geranylgeranyl diphosphate <-> Cembrene
8. O2 + 2-Oxoglutarate + Gibberellin A20 <-> CO2 + Succinate + Gibberellin A1
   gibberellin 3beta-dioxygenase (EC 1.14.11.15): Arabidopsis thaliana GA3OX1 (Q39103), GA3OX4 (Q9C971), GA3OX2 (Q9ZT84); Pisum sativum LE (O24648); Triticum aestivum GA3ox2-1 (Q3I411)
   gibberellin 2beta-dioxygenase (EC 1.14.11.13): Pisum sativum GA2OX1 (Q9SQ80)
   inhibitors (-): exo-16,17-dihydro Gibberellin A5
   cofactors: Fe2+; L-Ascorbate
9. O2 + 2-Oxoglutarate + Gibberellin A20 <-> CO2 + Succinate + Gibberellin A29
10. O2 + 2-Oxoglutarate + Gibberellin A1 <-> H2O + CO2 + Succinate + 2beta-Hydroxygibberellin 1
11. O2 + 2-Oxoglutarate + Gibberellin A44 diacid <-> H2O + CO2 + Succinate + Gibberellin A19
   With 2-oxoglutarate as one donor, and incorporation of one atom of oxygen into each donor (EC 1.14.11): Triticum aestivum GA20ox1D (O04705)
12. O2 + 2-Oxoglutarate + Gibberellin A53 <-> CO2 + Succinate + Gibberellin A44 diacid
   With 2-oxoglutarate as one donor, and incorporation of one atom of oxygen into each donor (EC 1.14.11): Triticum aestivum GA20ox1D (O04705)
13. O2 + 2-Oxoglutarate + Gibberellin A12 <-> CO2 + Succinate + Gibberellin A15
   With 2-oxoglutarate as one donor, and incorporation of one atom of oxygen into each donor (EC 1.14.11): Triticum aestivum GA20ox1D (O04705)
14. O2 + 2-Oxoglutarate + Gibberellin A15 <-> H2O + CO2 + Succinate + Gibberellin A24
   With 2-oxoglutarate as one donor, and incorporation of one atom of oxygen into each donor (EC 1.14.11): Triticum aestivum GA20ox1D (O04705)
15. O2 + 2-Oxoglutarate + Gibberellin A24 <-> CO2 + Succinate + Gibberellin A36
16. O2 + 2-Oxoglutarate + Gibberellin A9 <-> CO2 + Succinate + Gibberellin A4
   gibberellin 3beta-dioxygenase (EC 1.14.11.15): Arabidopsis thaliana GA3OX1 (Q39103), GA3OX2 (Q9ZT84); Pisum sativum LE (O24648); Triticum aestivum GA3ox2-1 (Q3I411)
   cofactors: Fe2+; L-Ascorbate
17. O2 + 2-Oxoglutarate + Gibberellin A9 <-> CO2 + Succinate + Gibberellin A51
18. O2 + 2-Oxoglutarate + Gibberellin A4 <-> CO2 + Succinate + Gibberellin A34
19. O2 + 2-Oxoglutarate + Gibberellin A1 <-> CO2 + Succinate + 2beta-Hydroxygibberellin 1
20. O2 + Reduced acceptor + Taxa-4(5),11(12)-diene <-> H2O + Acceptor + Taxa-4(20),11(12)-dien-5alpha-ol
   taxadiene 5alpha-hydroxylase (EC 1.14.14.176): Taxus cuspidata Q5J0E4, T5aOH (Q6WG30)
21. Acetyl-CoA + Taxa-4(20),11(12)-dien-5alpha-ol <-> Coenzyme A + Taxa-4(20),11(12)-dien-5alpha-yl acetate
22. Acetyl-CoA + 10-Deacetylbaccatin III <-> Coenzyme A + Baccatin III
23. Benzoyl-CoA + 10-Deacetyl-2-debenzoylbaccatin III <-> Coenzyme A + 10-Deacetylbaccatin III
24. ent-Copalyl diphosphate <-> Diphosphate + ent-Kaurene
25. syn-Copalyl diphosphate <-> Aphidicol-15-ene
26. syn-Copalyl diphosphate <-> Aphidicolan-16beta-ol
27. syn-Copalyl diphosphate <-> Aphidicol-16-ene
28. Copalyl diphosphate <-> Diphosphate + Levopimaradiene
29. Copalyl diphosphate <-> Diphosphate + Neoabietadiene
30. Copalyl diphosphate <-> Diphosphate + Pimaradiene
31. Copalyl diphosphate <-> Diphosphate + (+)-Sandaracopimaradiene
32. Copalyl diphosphate <-> Diphosphate + (-)-Abietadiene
33. Copalyl diphosphate <-> Diphosphate + Palustradiene
34. Gibberellin A29 <-> Gibberellin A29-catabolite
35. 2beta-Hydroxygibberellin 1 <-> Gibberellin A8-catabolite
36. Gibberellin A19 <-> CO2 + Gibberellin A20
   With 2-oxoglutarate as one donor, and incorporation of one atom of oxygen into each donor (EC 1.14.11): Triticum aestivum GA20ox1D (O04705)
37. Gibberellin A15 <-> Gibberellin A44 diacid
38. Gibberellin A15 <-> Gibberellin A37
39. Gibberellin A24 <-> Gibberellin A19
40. Gibberellin A24 <-> CO2 + Gibberellin A9
   With 2-oxoglutarate as one donor, and incorporation of one atom of oxygen into each donor (EC 1.14.11): Triticum aestivum GA20ox1D (O04705)
41. Gibberellin A36 <-> CO2 + Gibberellin A4
42. Gibberellin A4 <-> Gibberellin A7
43. Gibberellin A4 <-> Gibberellin A1
44. Gibberellin A51 <-> Gibberellin A51-catabolite
45. Gibberellin A34 <-> Gibberellin A34-catabolite
46. H+ + NADPH + O2 + Taxa-4(20),11(12)-dien-5alpha-ol <-> H2O + NADP+ + Taxa-4(20),11(12)-dien-5alpha,13alpha-diol
47. H+ + NADPH + O2 + Taxa-4(20),11(12)-dien-5alpha-yl acetate <-> H2O + NADP+ + Taxa-4(20),11(12)-dien-5alpha-acetoxy-10beta-ol
48. Baccatin III <-> Paclitaxel
49. ent-Kaurene <-> Aconitine
50. ent-Kaurene <-> Veatchine
51. ADP + H+ + NADPH + O2 + ent-Kaurene <-> H2O + NADP+ + Kaur-16-en-18-ol
52. H+ + NADPH + O2 + ent-Kaurene <-> H2O + NADP+ + Kaur-16-en-18-ol
   ent-kaurene monooxygenase (EC 1.14.14.86): Arabidopsis thaliana KO (Q93ZB2)
53. Aphidicolan-16beta-ol <-> Aphidicolin
54. Aphidicol-16-ene <-> Aphidicolin
55. Levopimaradiene <-> Levopimarinol
56. Neoabietadiene <-> Neoabietinol
57. (-)-Abietadiene <-> Abietinol
58. Gibberellin A20 <-> Gibberellin A5
59. Gibberellin A37 <-> Gibberellin A36
60. Gibberellin A9 <-> Gibberellin A20
61. Gibberellin A9 <-> 2,3-Dehydro-gibberellin A9
62. Gibberellin A7 <-> Gibberellin A3
63. Taxa-4(20),11(12)-dien-5alpha,13alpha-diol <-> 10-Deacetyl-2-debenzoylbaccatin III
64. Taxa-4(20),11(12)-dien-5alpha-acetoxy-10beta-ol <-> 10-Deacetyl-2-debenzoylbaccatin III
65. H+ + NADPH + O2 + Kaur-16-en-18-ol <-> 2 H2O + NADP+ + Kaur-16-en-18-al
   ent-kaurene monooxygenase (EC 1.14.14.86): Arabidopsis thaliana KO (Q93ZB2)
66. Levopimarinol <-> Levopimarinal
67. Neoabietinol <-> Neoabietal
68. Abietinol <-> Abietal
69. Gibberellin A5 <-> Gibberellin A6
70. Gibberellin A5 <-> Gibberellin A3
71. 2,3-Dehydro-gibberellin A9 <-> Gibberellin A7
72. H+ + NADPH + O2 + Kaur-16-en-18-al <-> H2O + NADP+ + Kaur-16-en-18-oic acid
   ent-kaurene monooxygenase (EC 1.14.14.86): Arabidopsis thaliana KO (Q93ZB2)
73. Levopimarinal <-> L-Pimaric acid
74. Neoabietal <-> Neoabietic acid
75. Abietal <-> Abietate
76. H+ + NADPH + O2 + Kaur-16-en-18-oic acid <-> H2O + NADP+ + ent-7alpha-Hydroxykaur-16-en-19-oic acid
77. H+ + NADPH + O2 + ent-7alpha-Hydroxykaur-16-en-19-oic acid <-> H2O + NADP+ + 6beta,7beta-Dihydroxykaurenoic acid
78. H+ + NADPH + O2 + ent-7alpha-Hydroxykaur-16-en-19-oic acid <-> 2 H2O + NADP+ + Gibberellin A12 aldehyde
79. Gibberellin A12 aldehyde <-> Gibberellin A53 aldehyde
80. H+ + NADPH + O2 + Gibberellin A12 aldehyde <-> H2O + NADP+ + Gibberellin A12
81. Gibberellin A12 aldehyde <-> Gibberellin A14 aldehyde
82. Gibberellin A53 aldehyde <-> Gibberellin A53
83. Gibberellin A12 <-> Gibberellin A53
84. Gibberellin A12 <-> Gibberellin A14
85. Gibberellin A14 aldehyde <-> Gibberellin A14
86. Gibberellin A14 <-> Gibberellin A37

Pathway: Diterpenoid biosynthesis (SABIO-RK).